CELSR2: pathway-derived functional interactions
Reactome functional interaction network. Organism: Homo sapiens.

CELSR2 is acted on by [catalysis, same complex, shared input] CTNNB1.
CELSR2 is functionally linked, without direction, to [same complex, shared input] ACTA1, ACTA2, ACTB, ACTBL2, ACTC1, ACTG1, ACTG2, CTNNA2.
CELSR2 is functionally linked, without direction, to [same complex] CTNNA1, CTNNA3, CTNNAL1.
CELSR2 is functionally linked, without direction, to [shared input] CDH1, CDH10, CDH11, CDH12, CDH13, CDH15, CDH16, CDH17, CDH18, CDH19, CDH20, CDH22, CDH23, CDH24, CDH3, CDH4, CDH5, CDH6, CDH7, CDH8, CDH9, CDHR1, CDHR2, CELSR1, CELSR3, DCHS1, FAT1, FAT2, PCDH1, PCDH10, PCDH11X, PCDH11Y, PCDH12, PCDH15, PCDH20, PCDH7, PCDH8, PCDH9, PCDHA1, PCDHA10, PCDHA11, PCDHA12, PCDHA13, PCDHA2, PCDHA3, PCDHA4, PCDHA5, PCDHA6, PCDHA7, PCDHA8, PCDHA9, PCDHAC1, PCDHAC2, PCDHB1, PCDHB10, PCDHB11, PCDHB12, PCDHB13, PCDHB14, PCDHB15, PCDHB16, PCDHB2, PCDHB3, PCDHB4, PCDHB5, PCDHB6, PCDHB7, PCDHB8, PCDHGA1, PCDHGA10, PCDHGA11, PCDHGA12, PCDHGA2, PCDHGA3, PCDHGA5, PCDHGA6, PCDHGA7, PCDHGA8, PCDHGB1, PCDHGB2, PCDHGB4, PCDHGB6, PCDHGB7, PCDHGC3, PCDHGC4, PCDHGC5.